Pathway: N(7)-methylguanine-tRNA biosynthesis
Organism: Pseudomonas fluorescens (strain SBW25)

Class: tRNA modification

Member: tRNA (guanine-N(7)-)-methyltransferase, gene trmB (PFLU_5772), UniProt C3K3L6, EC 2.1.1.33
  guanosine(46) in tRNA + S-adenosyl-L-methionine = N(7)-methylguanosine(46) in tRNA + S-adenosyl-L-homocysteine [RHEA:42708]
  Function: Catalyzes the formation of N(7)-methylguanine at position 46 (m7G46) in tRNA.
  Evidence for the pathway: by sequence model
